Class: transporter

Members:
1. Solute carrier family 41 member 1: SLC41A1 (solute carrier family 41 member 1)
2. Solute carrier family 41 member 2: SLC41A2 (solute carrier family 41 member 2)
3. Solute carrier family 41 member 3: SLC41A3 (solute carrier family 41 member 3)

Target family: SLC41 family of divalent cation transporters